Connections of Wnt pathway components with cell cycle and centrosome: side effects or a hidden logic?
The connections of Wnt pathway components with cell cycle and centrosome: side effects or a hidden logic?. Vítĕzslav Bryja, et al. Crit Rev Biochem Mol Biol. 2017 Dec;52(6):614-637. PMC6047740, Figure 5

(Upper) Interhase cells. Centrosomes are connected by a linker that consists of fibrous Rootletin and is anchored to the proximal sides of centrioles by C-NAP1. During interphase, centrosome cohesion is maintained by action of Axin2/Conductin and GSK-3β by phosphorylation of β-catenin. DVL in ciliated cells promote basal body docking, via interaction with CEP164 and other proteins. Axin and APC can be also found at centrosome, probably due to their microtubule interactions. NEK2 is kept inactive in complex with PLK1/MST2/PP1γ. (Lower) G2/M phase. Phosphorylation cascade activates NEK2, which subsequently acts on several targets. β-catenin is protected from degradation by NEK2 phosphorylation, and promotes centrosome separation; Axin2/Conductin is degraded by proteasome. Concurrently, phosphorylation of DVL and C-NAP1 by NEK2 leads to the increase in their overall negative charge and subsequent release from centrioles. Centrosomes can be subsequently pulled apart. Axin is phosphorylated by PLK1, which affects microtubule dynamics during spindle formation. For details and references see text.

Possible Homo sapiens genes, matched automatically to the figure's text: CEP164, PLK1, CDK5RAP2, NEK2, CTNNB1, GSK3B, APC
